Candidate Homo sapiens genes, from OCR of the figure and alias matching: CUX1, SART3, PIK3R1, PIK3R2, ARHGEF7, CBFA2T2, PPP1R13B, PPP1R12C, PTEN, AKT1, AKT2, AKT3, MAPKAP1, MTOR, RICTOR, MLST8, GSK3A, GSK3B, TSC2

Caption: PI3K/Akt signaling pathway: curcumin not only binds tightly to Akt1 by binding the four hydrogen bonds in the pocket, but also negatively regulates this signaling pathway through PTEN, which inhibits downstream kinase activation by dephosphorylation of PIP3 to PIP2
Paper: Research progress on the mechanism of curcumin anti-oxidative stress based on signaling pathway. Jie Cui, et al. Front Pharmacol. 2025;16(NA). PMC12009910, F6
Pathway figure: Research progress on the mechanism of curcumin anti-oxidative stress based on signaling pathway
